superpathway of glycolysis, pyruvate dehydrogenase, TCA, and glyoxylate bypass (part 2 of 2)

Organisms with evidence: Escherichia coli K-12 substr. MG1655
Source: MetaCyc
The source copy stores no step order; order and directions below are inferred from shared metabolites.

Reactions in order (part 2 of 2):
11. H+ + phosphoenolpyruvate + ADP => pyruvate + ATP (EC 2.7.1.40; PEPDEPHOS-RXN)
   enzyme: pyruvate kinase, gene not recorded (protein pyruvate kinase α subunit + pyruvate kinase β subunit); cofactors: K+, Mg2+; activated by D-gluconate 6-phosphate (allosteric); inhibited by oxalate, 2-oxoglutarate, citrate
   enzyme: pyruvate kinase, gene not recorded (protein pyruvate kinase subunit); activated by Co2+ (allosteric), Mn2+ (allosteric), Mg2+ (allosteric), phosphoenolpyruvate (allosteric)
   enzyme: pyruvate kinase, gene not recorded (protein pyruvate kinase subunit); cofactors: K+, Mg2+; inhibited by β-D-fructose 1,6-bisphosphate, L-glutamate (allosteric), ATP (allosteric)
   enzyme: pyruvate kinase [Escherichia coli], encoded by pykF (b1676); cofactors: K+, Mg2+; activated by Ca2+, β-D-fructose 1,6-bisphosphate (allosteric), PTSH-MONOMER (allosteric); inhibited by ATP, Ca2+, GTP, succinyl-CoA; located in cytosol
   enzyme: pyruvate kinase [Synechococcus elongatus], encoded by pyk (Q31S39)
   enzyme: pyruvate kinase, gene not recorded (protein pyruvate kinase subunit); activated by Mg2+ (allosteric), Mn2+ (allosteric), β-D-fructose 1,6-bisphosphate (allosteric), ammonium (allosteric), K+ (allosteric); inhibited by phosphate (allosteric)
   enzyme: pyruvate kinase [Lactococcus lactis], encoded by pyk (LL1332); cofactors: Mg2+; activated by β-D-fructose 1,6-bisphosphate (allosteric)
   enzyme: pyruvate kinase [Homo sapiens], encoded by PKLR (P30613)
   enzyme: pyruvate kinase, gene not recorded; cofactors: K+, Mg2+; activated by L-aspartate (allosteric); inhibited by L-glutamate (allosteric), rutin, oxalate, quercetin
   enzyme: pyruvate kinase [Escherichia coli], encoded by pykA (b1854); cofactors: K+, Mg2+; activated by D-ribose 5-phosphate, AMP (allosteric), D-glucose 6-phosphate; inhibited by phosphate (noncompetitive); located in cytosol
   enzyme: pyruvate kinase [Thermotoga maritima], encoded by pyk (TM_0208)
   enzyme: pyruvate kinase, gene not recorded (protein pyruvate kinase subunit); cofactors: K+, Mg2+; activated by L-aspartate, CMP (allosteric), GMP, AMP, phosphate, L-tryptophan, GDP, 3-phospho-D-glycerate, UDP (allosteric); inhibited by oxalate (competitive), ATP (competitive), fumarate, ATP (noncompetitive), oxalate (noncompetitive), Ni2+, Ca2+, citrate
   enzyme: pyruvate kinase [Homo sapiens], encoded by PKM2 (P14618); located in cytosol
   enzyme: pyruvate kinase, gene not recorded
   enzyme: pyruvate kinase, gene not recorded; cofactors: Mn2+, Mg2+; activated by glucose-1,6-bisphosphate, β-D-fructose 1,6-bisphosphate, cyclic-AMP; inhibited by ADP, ATP, L-alanine (allosteric), Ca2+
   enzyme: pyruvate kinase [Thermoproteus tenax], encoded by pyk
   enzyme: pyruvate kinase [Pyrococcus furiosus], encoded by PF1188
   enzyme: pyruvate kinase [Streptococcus sanguinis], encoded by pykF
12. 2 H+ + phosphate + phosphoenolpyruvate + AMP <=> H2O + pyruvate + ATP (EC 2.7.9.2; PEPSYNTH-RXN)
   enzyme: phosphoenolpyruvate synthetase [Escherichia coli], encoded by ppsA (b1702); cofactors: Mg2+; inhibited by 2-oxoglutarate, oxalate, fluoride, phosphoenolpyruvate, oxaloacetate, AMP, ADP, p-hydroxymercuribenzoate; located in cytosol
   enzyme: phosphoenolpyruvate synthetase [Pyrococcus furiosus], encoded by ppsA (PF0043); cofactors: Ca2+
   enzyme: pyruvate, water dikinase, gene not recorded (protein pyruvate, water dikinase monomer)
   follows step 10
13. pyruvate + coenzyme A + NAD+ => acetyl-CoA + CO2 + NADH (EC 1.2.1.104; PYRUVDEH-RXN)
   enzyme: pyruvate dehydrogenase [Synechococcus elongatus], encoded by pdhB (Q31RZ4) + pdhA (Q31LU5) + pdhC (Q31PC1) + pdhD (Q31NZ1)
   enzyme: pyruvate dehydrogenase, gene not recorded (protein pyruvate dehydrogenase component E1β subunit + pyruvate dehydrogenase component E1α subunit + pyruvate dehydrogenase dihydrolipoamide acetyltransferase component + pyruvate dehydrogenase dihydrolipoamide dehydrogenase component + pyruvate dehydrogenase dihydrolipoamide dehydrogenase binding protein)
   enzyme: pyruvate dehydrogenase [Ascaris suum], encoded by DLD (Q9XLX6) + AF123459 (Q9XYS5) + DLAT (F1KT84) + PDHA1 (P26267) + PDHB (P26269)
   enzyme: pyruvate dehydrogenase [Mycoplasma pneumoniae], encoded by pdhB (MPN_392) + pdhA (MPN_393) + pdhC (MPN_391) + pdhD (MPN_390)
   enzyme: pyruvate dehydrogenase [Homo sapiens], encoded by PDHA1 (P08559) + PDHB (P11177) + DLAT (P10515) + PDHX (O00330) + DLD (P09622); located in mitochondrion
   enzyme: pyruvate dehydrogenase, gene not recorded (protein pyruvate dehydrogenase + dihydrolipoyl transacetylase + dihydrolipoyl dehydrogenase); cofactors: Mg2+; activated by palmitate; inhibited by oleate, NADH, acetyl-CoA
   enzyme: pyruvate dehydrogenase [Escherichia coli], encoded by lpd (b0116) + aceE (b0114); cofactors: thiamine diphosphate, FAD, Mg2+; located in inner membrane (sensu Gram-negative Bacteria), cytosol
   enzyme: pyruvate dehydrogenase [Escherichia coli], encoded by aceF
   follows step 11
14. 2-oxoglutarate + coenzyme A + NAD+ => succinyl-CoA + CO2 + NADH (EC 1.2.1.105; 2OXOGLUTARATEDEH-RXN)
   enzyme: dihydrolipoamide dehydrogenase [Synechococcus elongatus], encoded by pdhD (Q31NZ1)
   enzyme: 2-oxoglutarate dehydrogenase [Escherichia coli], encoded by lpd (b0116) + sucA (b0726); cofactors: thiamine diphosphate, FAD, Mg2+; located in inner membrane (sensu Gram-negative Bacteria), cytosol
   enzyme: 2-ketoglutarate dehydrogenase system [Homo sapiens], encoded by DLD (P09622) + DLST (P36957) + OGDH (Q02218); located in mitochondrial lumen
   enzyme: 2-oxoglutarate dehydrogenase complex [Escherichia coli], encoded by sucB
15. succinyl-CoA + ADP + phosphate <=> succinate + coenzyme A + ATP (EC 6.2.1.5; SUCCCOASYN-RXN)
   enzyme: succinyl-CoA synthetase [Trypanosoma brucei], encoded by Tb927.3.2230 (Q582T6) + Tb10.6k15.3250 (Q38AM2)
   enzyme: succinyl-CoA ligase [Homo sapiens], encoded by SUCLA2 (Q9P2R7) + SUCLG1 (P53597)
   enzyme: succinate-CoA ligase, gene not recorded
   enzyme: succinyl-CoA synthetase, gene not recorded
   enzyme: succinyl-CoA synthetase [Trichomonas vaginalis], encoded by α-SCS2 (P53400) + β-SCS (Q03184); cofactors: Mg2+
   enzyme: succinyl-CoA synthetase [Escherichia coli], encoded by sucD (b0729) + sucC (b0728); cofactors: Mg2+; activated by ADP; located in cytosol
   enzyme: succinyl-CoA synthetase, gene not recorded; cofactors: Mg2+
   enzyme: succinyl-CoA synthetase (ADP-forming) [Advenella mimigardefordensis DPN7], encoded by sucD (B3TZD9) + sucC (B3TZD8); cofactors: Mn2+
   enzyme: Succinyl-CoA ligase [Mycobacterium tuberculosis], encoded by sucD (Rv0952) + sucC (Rv0951)
16. an electron-transfer quinone [out] + succinate <=> an electron-transfer quinol [out] + fumarate (EC 1.3.5.1; RXN-14971)
   enzyme: succinate dehydrogenase (quinone) [Saccharomyces cerevisiae], encoded by SDH4 (YDR178W) + SDH3 (YKL141W) + SDH1 (YKL148C) + SDH2 (YLL041C)
   enzyme: succinate dehydrogenase [Mycobacterium tuberculosis], encoded by sdhA (O53370); located in membrane
   enzyme: succinate dehydrogenase [Arabidopsis thaliana], encoded by SDH1 (At5g66760) + SDH2 (At5g40650) + SDH3-1 (At5g09600) + SDH4 (At2g46505) + SDH5 (At1g47420) + SDH6 (At1g08480) + SDH7-2 (At3g47833) + SDH8 (At2g46390); activated by ATP, an ubiquinol; inhibited by oxaloacetate, thenoyl trifluoro acetone
   follows step 23
17. fumarate + H2O <=> (S)-malate (EC 4.2.1.2; FUMHYDR-RXN)
   enzyme: fumarase [Helicobacter pylori], encoded by fumC (HP_1325)
   enzyme: fumarase B [Escherichia coli], encoded by fumB (b4122); inhibited by superoxide
   enzyme: fumarase [Escherichia coli], encoded by fumD (b1675), fumE (b2929); located in cytosol
   enzyme: fumarase, gene not recorded
   enzyme: fumarase [Arabidopsis thaliana], encoded by FUM2 (At5g50950); located in cytosol
   enzyme: fumarase [Ascaris suum], encoded by AY296131 (Q7Z1D9); inhibited by NAD+ (competitive), meso-tartrate (competitive), ATP (competitive)
   enzyme: fumarate hydratase [Homo sapiens], encoded by FH (P07954)
   enzyme: fumarase C [Escherichia coli], encoded by fumC (b1611); inhibited by citrate (competitive), tungstate (competitive); located in cytosol
   enzyme: fumarate hydratase, gene not recorded
   enzyme: fumarase A [Escherichia coli], encoded by fumA (b1612); cofactors: a [4Fe-4S] iron-sulfur cluster; inhibited by superoxide, 2-hydroxy-3-nitropropionate, Ag+, Cd2+, Zn2+, Hg2+
   enzyme: fumarase [Mycobacterium tuberculosis], encoded by fumC (Rv1098c)
18. (S)-malate + NAD+ <=> oxaloacetate + NADH + H+ (EC 1.1.1.37; MALATE-DEH-RXN)
   enzyme: malate dehydrogenase [Arabidopsis thaliana], encoded by AT5G09660 (At5g09660), AT1G53240 (At1g53240), AT2G22780 (At2g22780)
   enzyme: malate dehydrogenase (NAD-linked) [Methylobacterium extorquens], encoded by mdh (MexAM1_META1p1537)
   enzyme: malate dehydrogenase (NAD) [Arabidopsis thaliana], encoded by At3G47520 (At3g47520); located in chloroplast
   enzyme: malate dehydrogenase (NAD) [Medicago sativa], encoded by cMDH (O48905); located in cytosol
   enzyme: malate dehydrogenase [Sus scrofa], encoded by MDH1 (P11708)
   enzyme: malate dehydrogenase [Mytilus trossulus], encoded by cmdh (Q3S893)
   enzyme: malate dehydrogenase [Mycobacterium tuberculosis], encoded by mdh (Rv1240)
   enzyme: malate dehydrogenase [Homo sapiens], encoded by MDH1 (P40925)
   enzyme: malate dehydrogenase (NAD), gene not recorded
   enzyme: malate dehydrogenase [Triticum aestivum], encoded by cyMDH (A3KLL4); located in cytosol
   enzyme: malate dehydrogenase [Escherichia coli], encoded by mdh (b3236); located in membrane, cytosol
   enzyme: malate dehydrogenase, gene not recorded
   enzyme: malate dehydrogenase [Homo sapiens], encoded by MDH2 (P40926); located in mitochondrial lumen
   follows step 24
19. an electron-transfer quinone [out] + (S)-malate <=> an electron-transfer quinol [out] + oxaloacetate (EC 1.1.5.4; MALATE-DEHYDROGENASE-ACCEPTOR-RXN)
   enzyme: malate:quinone oxidoreductase [Escherichia coli], encoded by mqo (b2210); cofactors: FAD; activated by 1-(3-sn-phosphatidyl)-sn-glycerol 3-phosphate, asolectin, an L-1-phosphatidyl-sn-glycerol, a cardiolipin; inhibited by NAD+ (competitive), ATP (competitive), AMP (competitive), ADP (competitive); located in cytosol, inner membrane (sensu Gram-negative Bacteria)
   follows step 24, 17
20. acetyl-CoA + H2O + oxaloacetate => citrate + coenzyme A + H+ (EC 2.3.3.3, 2.3.3.16, 2.3.3.1; CITSYN-RXN)
   enzyme: citrate synthase [Escherichia coli], encoded by gltA (b0720); activated by acetyl-CoA (allosteric), K+, ADP-D-ribose; inhibited by 2-oxoglutarate (allosteric), adenosine 3'-monophosphate (competitive), carboxymethyl-CoA, NADH (allosteric), propanoyl-CoA; located in cytosol
   enzyme: citrate synthase, gene not recorded
   enzyme: citrate synthase [Mycobacterium tuberculosis], encoded by gltA2 (Rv0896)
   enzyme: citrate synthase [Daucus carota], encoded by CS (O80433); located in mitochondrion
   enzyme: citrate synthase [Acetobacter aceti], encoded by aarA (P20901)
   enzyme: citrate synthase [Saccharomyces cerevisiae], encoded by CIT3 (YPR001W)
   enzyme: citrate synthase [Helicobacter pylori], encoded by gltA (HP_0026)
   enzyme: citrate synthase [Escherichia coli], encoded by prpC (b0333); located in cytosol
   enzyme: citrate synthase [Haloarcula marismortui], encoded by citZ (Q5UZI9)
   enzyme: citrate synthase [Homo sapiens], encoded by CS (O75390)
   enzyme: citrate synthase [Arabidopsis thaliana], encoded by CSY4 (At2g44350); located in mitochondrion
   follows step 18, 13
21. citrate <=> cis-aconitate + H2O (EC 4.2.1.3; ACONITATEDEHYDR-RXN)
   enzyme: citrate dehydratase [Homo sapiens], encoded by ACO2 (Q99798); located in mitochondrial lumen
   enzyme: aconitase [Aspergillus terreus], encoded by Aco (O74699); located in mitochondrial lumen
   enzyme: aconitate hydratase [Salmonella enterica], encoded by acnB (STM0158), acnA (STM1712)
   enzyme: citrate hydro-lyase [Escherichia coli], encoded by acnB (b0118); cofactors: a [4Fe-4S] iron-sulfur cluster; located in cytosol
   enzyme: citrate hydro-lyase (cis-aconitate-forming), gene not recorded (protein aconitase)
   enzyme: Cytoplasmic aconitate hydratase [Homo sapiens], encoded by ACO1 (P21399); located in cytosol
   enzyme: aconitase [Arabidopsis thaliana], encoded by ACO1 (At4g35830)
   enzyme: citrate hydro-lyase (cis-aconitate-forming) [Mycobacterium tuberculosis], encoded by acn (Rv1475c)
   enzyme: aconitate hydratase [Saccharomyces cerevisiae], encoded by ACO1 (YLR304C)
   enzyme: citrate hydro-lyase (cis-aconitate-forming) [Escherichia coli], encoded by acnA (b1276); cofactors: a [4Fe-4S] iron-sulfur cluster; located in cytosol
22. cis-aconitate + H2O <=> D-threo-isocitrate (EC 4.2.1.3; ACONITATEHYDR-RXN)
   enzyme: D-threo-isocitrate hydro-lyase (cis-aconitate-forming) [Mycobacterium tuberculosis], encoded by acn (Rv1475c)
   enzyme: D-threo-isocitrate hydro-lyase (cis-aconitate-forming) [Escherichia coli], encoded by acnA (b1276); cofactors: a [4Fe-4S] iron-sulfur cluster; located in cytosol
   enzyme: aconitate hydratase [Saccharomyces cerevisiae], encoded by ACO1 (YLR304C)
   enzyme: D-threo-isocitrate hydro-lyase [Escherichia coli], encoded by acnB (b0118); cofactors: a [4Fe-4S] iron-sulfur cluster; located in cytosol
   enzyme: aconitase [Arabidopsis thaliana], encoded by ACO1 (At4g35830)
   enzyme: aconitate hydratase [Homo sapiens], encoded by ACO1 (P21399); located in cytosol
   enzyme: D-threo-isocitrate hydro-lyase (cis-aconitate-forming), gene not recorded (protein aconitase)
   enzyme: aconitate hydratase [Homo sapiens], encoded by ACO2 (Q99798); located in mitochondrial lumen
23. D-threo-isocitrate <=> glyoxylate + succinate (EC 4.1.3.1; ISOCIT-CLEAV-RXN)
   enzyme: isocitrate lyase [Mycobacterium tuberculosis], encoded by icl (Rv0467); cofactors: Mn2+, Mg2+; inhibited by (S)-malate, 3-nitropropanoate, itaconic anhydride, itaconate, 3-bromopyruvate, oxalate
   enzyme: isocitrate lyase [Escherichia coli], encoded by aceA (b4015); cofactors: Mg2+; inhibited by 2-oxoglutarate, 3-phospho-D-glycerate (competitive), 2-hydroxymalonate, methylmalonate, malonate (competitive), 5,5'-dithio-bis-2-nitrobenzoate, Hg2+, itaconate (uncompetitive), 3-nitropropanoate, glycolate, cis-aconitate, chloride, iodoacetate, Ca2+, succinate (uncompetitive), phosphoenolpyruvate (uncompetitive), oxalate (competitive), allicin
   enzyme: isocitrate lyase [Arabidopsis thaliana], encoded by icl (At3g21720)
24. acetyl-CoA + H2O + glyoxylate => H+ + (S)-malate + coenzyme A (EC 2.3.3.9; MALSYN-RXN)
   enzyme: malate synthase A [Escherichia coli], encoded by aceB (b4014); cofactors: Mg2+; inhibited by pyruvate (competitive), oxalate (competitive); located in cytosol
   enzyme: malate synthase, gene not recorded
   enzyme: Malate synthase G GlcB [Mycobacterium tuberculosis], encoded by glcB (Rv1837c); located in inner membrane (sensu Actinobacteria), cytosol, cell wall (sensu Actinobacteria), extracellular space
   enzyme: malate synthase [Sulfolobus solfataricus], encoded by SSO1334 (Q97YI7)
   enzyme: malate synthase G [Escherichia coli], encoded by glcB (b2976); cofactors: Mg2+; inhibited by pyruvate, glycolate (competitive), oxalate (competitive); located in cytosol
   enzyme: malate synthase [Mycobacterium tuberculosis], encoded by glcB (Rv1837c); cofactors: Mn2+, Mg2+; inhibited by 3-bromopyruvate, (S)-malate, oxalate, phosphoenolpyruvate; located in inner membrane (sensu Actinobacteria), cytosol, cell wall (sensu Actinobacteria), extracellular space
   enzyme: malate synthase [Arabidopsis thaliana], encoded by MLS (At5g03860)
   enzyme: malate synthase [Saccharomyces cerevisiae], encoded by DAL7 (YIR031C), MLS1 (YNL117W)
   enzyme: malate synthase [Homo sapiens], encoded by CLYBL (Q8N0X4); cofactors: Mg2+
   follows step 13
25. D-threo-isocitrate + NADP+ <=> 2-oxoglutarate + CO2 + NADPH (EC 1.1.1.42; ISOCITDEH-RXN)
   enzyme: NADP+-dependent isocitrate dehydrogenase [Arabidopsis thaliana], encoded by cICDH (At1g65930)
   enzyme: isocitrate dehydrogenase [Homo sapiens], encoded by IDH2 (P48735), IDH1 (O75874)
   enzyme: isocitrate dehydrogenase [Azotobacter vinelandii], encoded by icd (P16100)
   enzyme: isocitrate dehydrogenase [Haloarcula marismortui], encoded by icd (Q5UXA4)
   enzyme: isocitrate dehydrogenase [Helicobacter pylori], encoded by icd (B2ZP83)
   enzyme: isocitrate dehydrogenase [Escherichia coli], encoded by icd (b1136); cofactors: Mn2+; inhibited by 3-oxalomalate (competitive), oxaloacetate (competitive), glyoxylate (competitive), phenylglyoxal, phosphoenolpyruvate (allosteric); located in cytosol
   enzyme: NADP-dependent isocitrate dehydrogenase [Saccharomyces cerevisiae], encoded by IDP2 (YLR174W); inhibited by 2-oxoglutarate (competitive)
   enzyme: isocitrate dehydrogenase [Mycobacterium tuberculosis], encoded by icd1 (Rv3339c); cofactors: Zn2+, Mg2+
   enzyme: isocitrate dehydrogenase [Chlorobium limicola], encoded by idh (Q8L0X8); cofactors: NADPH; inhibited by oxaloacetate (competitive)
   follows step 22
26. an [HPr protein]-Nπ-phospho-L-histidine + D-glucopyranose [out] => D-glucopyranose 6-phosphate + an [HPr]-L-histidine (EC 2.7.1.199; TRANS-RXN-157)
   enzyme: transport and phosphorylation of D-glucopyranose [Escherichia coli], encoded by ptsG (b1101) + crr (b2417)
   enzyme: D-glucopyranose PTS permease [Escherichia coli], encoded by manZ (b1819) + manY (b1818) + manX (b1817)
   enzyme: transport and phosphorylation of D-glucose [Escherichia coli], encoded by bglF (b3722)

Genes (166): FINS1, fbp, FBP1, slr2094, FBP2, glpX, HCEF1, phoA, ybhA, yggF, PGI1, pgi, GPIS, ST0242, fruI, GPI, GL50803_9115, pgiA, pfkA, PFKP, PFKM, PFK1, PFK2, pfkB, PFKL, MJ1585, ALDOC, FBA2, ALDOA, fbaA, aroA', FBA1, fbaB, fba, ALDOB, tpiA, pgk, TPI1, CTIMC, gap, GapCp1, gapA, GapA-1, gapC, GAPC, GPD, GAPDHS, GAPDH, PGK2, PGK, PGK1, gpmM, pgmI, apgM1, PGAM-i, apgM2, pgam1, pgm, GPM1, BPGM, PGAM1, gpmA, apgM, PGAM2, ENO2, eno, ENO1, ENO3, LOC2, pykF, pyk, PKLR, pykA, PKM2, PF1188, ppsA, pdhB, pdhA, pdhC, pdhD, DLD, AF123459, DLAT, PDHA1, PDHB, PDHX, lpd, aceE, aceF, sucA, DLST, OGDH, sucB, Tb927.3.2230, Tb10.6k15.3250, SUCLA2, SUCLG1, α-SCS2, β-SCS, sucD, sucC, SDH4, SDH3, SDH1, SDH2, sdhA, SDH3-1, SDH5, SDH6, SDH7-2, SDH8, fumC, fumB, fumD, FUM2, AY296131, FH, fumE, fumA, AT5G09660, mdh, At3G47520, cMDH, MDH1, cmdh, AT1G53240, cyMDH, AT2G22780, MDH2, mqo, gltA, gltA2, CS, aarA, CIT3, prpC, citZ, CSY4, ACO2, Aco, acnB, ACO1, acn, acnA, icl, aceA, aceB, glcB, SSO1334, MLS, DAL7, MLS1, CLYBL, cICDH, IDH2, icd, IDH1, IDP2, icd1, idh, ptsG, crr, manZ, manY, manX, bglF
